# Itgb1+Itga1
Organism: Mus musculus

Ligands in cell-cell communication lists:
1. Sema7a (Semaphorin-7A): listed by CellChatDB v2; SEMA7 signalling; cell-cell contact; PMID 22325954